Transport, Endoplasmic Reticular in Plasmodium falciparum 3D7
Subsystem of iAM_Pf480, a genome-scale metabolic model of Plasmodium falciparum 3D7. It holds 1 reaction.
The model file names no subsystems; reactions are grouped by the subsystem or pathway that their identifiers have in BiGG, VMH, KEGG or MetaCyc, so a group may be only a fragment of its pathway.

reaction | equation | compartment | EC | gene rule | PMID
H transporter, endoplasmic reticulum | H+ [cytosol] <=> H+ [endoplasmic reticulum] | several | - | - | -